OPRK1 (opioid receptor, kappa 1)
Signalling relations curated in SPIKE. Organism: Homo sapiens.

Member of: Rhodopsin-gamma (family)
Interacts with: GABARAP (Y2H) [PMID 16431922]; VOPP1 [PMID 15086532]; NHERF1 [PMID 12004055]; GABARAPL1 (IP) [PMID 16431922]